Possible Homo sapiens genes, matched automatically to the figure's text: NF2, SAV1, MST1, LATS1, LATS2, BIRC5

Caption: The Hippo/yes-associated protein (YAP) signaling pathway in mammals. When the Hippo signaling pathway is active, MST1/2 protein kinases (mammalian STE20-like kinase 1/2) are phosphorylated by NF2 (neurofibromatosis type 2), KIBRA, or TAO1-3. MST1/2 activates LATS1/2 (large tumor suppressor 1/2) proteins which are also stimulated by Sav1 (salvador) and Rassf (ras association domain family) proteins. LATS1/2 then phosphorylates YAP protein which is retained in the cytoplasm or is degraded by the proteasome. MOB1 (monopolar spindle-one-binder) and AMOT (angiomantin) proteins favor LATS1/2 phosphorylation and activity. When the Hippo signaling pathway is inactive, YAP is not phosphorylated and translocates to the nucleus where it can exert its transcriptional activity by binding to TEAD (transcriptional enhanced associate domain). YAP thus regulates the expression of specific targets such as CTGF (connective tissue growth factor), BIRC5 (baculoviral inhibitor of apoptosis repeat-containing 5), or Cyr61 (cysteine-rich angiogenic inducer 61).
Paper: Hippo/YAP Signaling Pathway: A Promising Therapeutic Target in Bone Paediatric Cancers?. Sarah Morice, et al. Cancers (Basel). 2020 Mar;12(3):645. PMC7139637, F1
Pathway figure: Hippo/yes-associated protein (YAP) signaling pathway in mammals
